EC 2.3.1.85, fatty-acid synthase (SABIO-RK enzyme)
Other names: acyl-CoA:malonyl-CoA C-acyltransferase (decarboxylating, oxoacyl- and enoyl-reducing and thioester-hydrolysing); yeast fatty acid synthase
Class: Transferases > Acyltransferases > Acyltransferases

Reactions measured:
- Acetyl-CoA + Holo-[acyl-carrier protein] <-> Coenzyme A + Acetyl-[acyl-carrier protein]
- Malonyl-CoA + Holo-[acyl-carrier protein] <-> Coenzyme A + Malonyl-[acyl-carrier protein]
- H2O + Hexadecanoyl-[acp] <-> Palmitate + Holo-[acyl-carrier protein]
- Malonyl-[acyl-carrier protein] + Acetyl-[acyl-carrier protein] <-> CO2 + Holo-[acyl-carrier protein] + Acetoacetyl-[acp]
- NADP+ + (3R)-3-Hydroxybutanoyl-[acyl-carrier protein] <-> H+ + NADPH + Acetoacetyl-[acp]
- NADP+ + (3R)-3-Hydroxydecanoyl-[acyl-carrier protein] <-> H+ + NADPH + 3-Oxodecanoyl-[acp]
- (3R)-3-Hydroxydecanoyl-[acyl-carrier protein] <-> H2O + trans-Dec-2-enoyl-[acp]
- NADP+ + (3R)-3-Hydroxyoctanoyl-[acyl-carrier protein] <-> H+ + NADPH + 3-Oxooctanoyl-[acp]
- (3R)-3-Hydroxyoctanoyl-[acyl-carrier protein] <-> H2O + trans-Oct-2-enoyl-[acp]
- NADP+ + (3R)-3-Hydroxypalmitoyl-[acyl-carrier protein] <-> H+ + NADPH + 3-Oxohexadecanoyl-[acp]
- (3R)-3-Hydroxypalmitoyl-[acyl-carrier protein] <-> H2O + trans-Hexadec-2-enoyl-[acp]
- NADP+ + (3R)-3-Hydroxytetradecanoyl-[acyl-carrier protein] <-> H+ + NADPH + 3-Oxotetradecanoyl-[acp]
- (3R)-3-Hydroxytetradecanoyl-[acyl-carrier protein] <-> H2O + trans-Tetradec-2-enoyl-[acp]
- NADP+ + Dodecanoyl-[acyl-carrier protein] <-> H+ + NADPH + trans-Dodec-2-enoyl-[acp]
- Malonyl-[acyl-carrier protein] + Dodecanoyl-[acyl-carrier protein] <-> CO2 + Holo-[acyl-carrier protein] + 3-Oxotetradecanoyl-[acp]
- Malonyl-[acyl-carrier protein] + Butyryl-[acp] <-> CO2 + Holo-[acyl-carrier protein] + 3-Oxohexanoyl-[acp]
- NADP+ + (R)-3-Hydroxyhexanoyl-[acp] <-> H+ + NADPH + 3-Oxohexanoyl-[acp]
- (R)-3-Hydroxyhexanoyl-[acp] <-> H2O + trans-Hex-2-enoyl-[acp]
- NADP+ + Hexanoyl-[acp] <-> H+ + NADPH + trans-Hex-2-enoyl-[acp]
- Malonyl-[acyl-carrier protein] + Hexanoyl-[acp] <-> CO2 + Holo-[acyl-carrier protein] + 3-Oxooctanoyl-[acp]
- NADP+ + Octanoyl-[acp] <-> H+ + NADPH + trans-Oct-2-enoyl-[acp]
- Malonyl-[acyl-carrier protein] + Octanoyl-[acp] <-> CO2 + Holo-[acyl-carrier protein] + 3-Oxodecanoyl-[acp]
- NADP+ + Decanoyl-[acp] <-> H+ + NADPH + trans-Dec-2-enoyl-[acp]
- Malonyl-[acyl-carrier protein] + Decanoyl-[acp] <-> CO2 + Holo-[acyl-carrier protein] + 3-Oxododecanoyl-[acp]
- NADP+ + (R)-3-Hydroxydodecanoyl-[acp] <-> H+ + NADPH + 3-Oxododecanoyl-[acp]
- (R)-3-Hydroxydodecanoyl-[acp] <-> H2O + trans-Dodec-2-enoyl-[acp]
- NADP+ + Tetradecanoyl-[acp] <-> H+ + NADPH + trans-Tetradec-2-enoyl-[acp]
- Malonyl-[acyl-carrier protein] + Tetradecanoyl-[acp] <-> CO2 + Holo-[acyl-carrier protein] + 3-Oxohexadecanoyl-[acp]
- NADP+ + Hexadecanoyl-[acp] <-> H+ + NADPH + trans-Hexadec-2-enoyl-[acp]
- H+ + 2n NADPH + Acetyl-CoA + n Malonyl-CoA <-> 2n NADP+ + n+1 Coenzyme A + n CO2 + Long-chain fatty acid
- 14 H+ + 14 NADPH + Acetyl-CoA + 7 Malonyl-CoA <-> 14 NADP+ + 8 Coenzyme A + 7 CO2 + Palmitate
- H+ + 2n NADPH + n Malonyl-CoA + Butanoyl-CoA <-> 2n NADP+ + n+1 Coenzyme A + n CO2 + Long-chain fatty acid
- H+ + 2n NADPH + n Malonyl-CoA + Propanoyl-CoA <-> 2n NADP+ + n+1 Coenzyme A + n CO2 + Long-chain fatty acid
- H+ + 2n NADPH + n Malonyl-CoA + Hexanoyl-CoA <-> 2n NADP+ + n+1 Coenzyme A + n CO2 + Long-chain fatty acid
- H+ + 2n NADPH + n Malonyl-CoA + Octanoyl-CoA <-> 2n NADP+ + n+1 Coenzyme A + n CO2 + Long-chain fatty acid